Pathway figure: Proposed pathways of CA-mediated protective effect on PTX-induced proliferative inhibition in NSCLC cells
Paper: Protective Effect of Caffeic Acid on Paclitaxel Induced Anti-Proliferation and Apoptosis of Lung Cancer Cells Involves NF-κB Pathway. Chien-Liang Lin, et al. Int J Mol Sci. 2012;13(5):6236-6245. PMC3382759, F6

Caption: Proposed pathways of CA-mediated protective effect on PTX-induced proliferative inhibition in NSCLC cells. PTX is well-known for inducing the disturbance of mitosis, and PTX inhibited the proliferation of NSCLC cells in the study. Pre-treatment of CA facilitates the increased level and nuclear translocation of transcription factor NF-κB. The activation of NF-κB up-regulates the expression of its downstream genes Bcl-2 and survivin. On the contrary, p53 may antagonize the protective effect of NF-κB, and therefore attenuates the expression of Bcl-2 and survivin. Eventually, the increased proteins of Bcl-2 and survivin play protective roles in PTX-treated cancer cells, and attenuate the anti-proliferation effect of PTX on lung cancer cells.
